Curated chemical-gene interactions, Comparative Toxicogenomics Database
Organism: organism not stated

Interactions in context:
- the compound results in decreased activity of [MDM2 protein binds to TP53 protein] (PMID 21314128)

Compound: 3-(4-chlorophenyl)-3-(4-hydroxy-3,5-dimethoxybenzyloxy)-2-propyl-2,3-dihydroisoindol-1-one (MeSH C501634)
